Lipopolysaccharide metabolism in Salmonella enteritidis PT4 (strain P125109)

Class: Bacterial outer membrane biogenesis

Member: Lipopolysaccharide core heptose(II)-phosphate phosphatase, gene ais (SEN2278), UniProt B5R269, EC 3.1.3.-
  Location: Periplasm
  Function: Catalyzes the dephosphorylation of heptose(II) of the outer membrane lipopolysaccharide core.
  Evidence for the pathway: by sequence model
